Organism: Homo sapiens
Source: DIANA-TarBase

Experimentally supported targets (73):
- TMX2 (thioredoxin related transmembrane protein 2)
- SH2B3 (SH2B adaptor protein 3)
- AKAP8 (A-kinase anchoring protein 8)
- LCOR (ligand dependent nuclear receptor corepressor)
- TMEM167A (transmembrane protein 167A)
- CBFA2T2 (CBFA2/RUNX1 partner transcriptional co-repressor 2)
- NOL10 (nucleolar protein 10)
- ENAH (ENAH actin regulator)
- PANK3 (pantothenate kinase 3)
- ACTR8 (actin related protein 8)
- NCKAP1 (NCK associated protein 1)
- SOCS4 (suppressor of cytokine signaling 4)
- ELF2 (E74 like ETS transcription factor 2)
- ITGAV (integrin subunit alpha V)
- TM7SF3 (transmembrane 7 superfamily member 3)
- DST (dystonin)
- GK5 (glycerol kinase 5)
- SGTB (small glutamine rich tetratricopeptide repeat co-chaperone beta)
- REV1 (REV1 DNA directed polymerase)
- NUDT4 (nudix hydrolase 4)
- VARS2 (valyl-tRNA synthetase 2, mitochondrial)
- GLRB (glycine receptor beta)
- PMPCB (peptidase, mitochondrial processing subunit beta)
- MCM9 (minichromosome maintenance 9 homologous recombination repair factor)
- EPS8 (EGFR pathway substrate 8, signaling adaptor)
- PM20D2 (peptidase M20 domain containing 2)
- RBM25 (RNA binding motif protein 25)
- TMEM263 (transmembrane protein 263)
- DLAT (dihydrolipoamide S-acetyltransferase)
- TPD52 (tumor protein D52)
- ZNF573 (zinc finger protein 573)
- RREB1 (ras responsive element binding protein 1)
- ZNF638 (zinc finger protein 638)
- MACO1 (macoilin 1)
- ICMT (isoprenylcysteine carboxyl methyltransferase)
- AHSA2P (activator of HSP90 ATPase homolog 2, pseudogene)
- FOSL2 (FOS like 2, AP-1 transcription factor subunit)
- BCLAF1 (BCL2 associated transcription factor 1)
- ERP29 (endoplasmic reticulum protein 29)
- CHST9 (carbohydrate sulfotransferase 9)
- MGA (MAX dimerization protein MGA)
- FERMT2 (FERM domain containing kindlin 2)
- CTBP2 (C-terminal binding protein 2)
- BAG5 (BAG cochaperone 5)
- RNF217 (ring finger protein 217)
- POGZ (pogo transposable element derived with ZNF domain)
- PCM1 (pericentriolar material 1)
- GAB1 (GRB2 associated binding protein 1)
- EIF4G1 (eukaryotic translation initiation factor 4 gamma 1)
- PREPL (prolyl endopeptidase like)
- PUM3 (pumilio RNA binding family member 3)
- YIPF2 (Yip1 domain family member 2)
- DSP (desmoplakin)
- TPD52L2 (TPD52 like 2)
- GRIA3 (glutamate ionotropic receptor AMPA type subunit 3)
- YWHAZ (tyrosine 3-monooxygenase/tryptophan 5-monooxygenase activation protein zeta)
- SLC4A4 (solute carrier family 4 member 4)
- HDLBP (high density lipoprotein binding protein)
- DICER1 (dicer 1, ribonuclease III)
- CCNL2 (cyclin L2)
- TNR (tenascin R)
- SDR42E1 (short chain dehydrogenase/reductase family 42E, member 1)
- SMAD3 (SMAD family member 3)
- SETD5 (SET domain containing 5)
- DUSP10 (dual specificity phosphatase 10)
- ABL2 (ABL proto-oncogene 2, non-receptor tyrosine kinase)
- PPWD1 (peptidylprolyl isomerase domain and WD repeat containing 1)
- GAS7 (growth arrest specific 7)
- CPD (carboxypeptidase D)
- PLEKHG1 (pleckstrin homology and RhoGEF domain containing G1)
- LRP6 (LDL receptor related protein 6)
- PIP4K2B (phosphatidylinositol-5-phosphate 4-kinase type 2 beta)
- CITED4 (Cbp/p300 interacting transactivator with ED-rich tail 4)

microRNA: hsa-miR-4328
